Peroxynitrous Acid
organism not stated, Comparative Toxicogenomics Database, MeSH D030421

Peroxynitrous Acid results in decreased phosphorylation of protein:
- AKT1 (PMID 22959858)

Peroxynitrous Acid results in increased nitrosation of protein:
- ALOX5 (PMID 12388339)

Peroxynitrous Acid affects the activity of protein:
- NOS3 (PMID 11901190)

Peroxynitrous Acid results in decreased activity of protein:
- TH (PMID 12771134)

Interactions in context:
- cyanidin-3-O-beta-glucopyranoside inhibits the reaction [Peroxynitrous Acid results in decreased phosphorylation of AKT1 protein] (PMID 22959858)
- delphinidin 3-O-glucopyranoside inhibits the reaction [Peroxynitrous Acid results in decreased phosphorylation of AKT1 protein] (PMID 22959858)
- pelargonidin-3-glucoside inhibits the reaction [Peroxynitrous Acid results in decreased phosphorylation of AKT1 protein] (PMID 22959858)
- zileuton inhibits the reaction [Peroxynitrous Acid results in increased nitrosation of ALOX5 protein] (PMID 12388339)
- Peroxynitrous Acid inhibits the reaction [TNF protein results in increased activity of CASP3 protein] (PMID 9441900)
- [Peroxynitrous Acid affects the activity of NOS3 protein] which results in decreased chemical synthesis of Nitric Oxide (PMID 11901190)
- [Peroxynitrous Acid affects the activity of NOS3 protein] which results in increased chemical synthesis of Superoxides (PMID 11901190)
- Peroxynitrous Acid results in increased metabolism of and results in decreased activity of SOD2 protein (PMID 11328670)
- [Glucose co-treated with TNF protein] results in increased chemical synthesis of Peroxynitrous Acid (PMID 19136606)
- TNF protein results in increased chemical synthesis of Peroxynitrous Acid (PMID 19136606)

Effects on cell and tissue processes:
- Peroxynitrous Acid inhibits the reaction [TNF protein results in increased apoptotic DNA fragmentation], in Human Umbilical Vein Endothelial Cells (PMID 9441900)
- Peroxynitrous Acid inhibits the reaction [TNF protein results in increased apoptotic process], in Human Umbilical Vein Endothelial Cells (PMID 9441900)
- Peroxynitrous Acid results in increased apoptotic process, in Neurons, Cells, Cultured (PMID 9240406)
- Mimosine inhibits the reaction [Peroxynitrous Acid results in increased cell death], in Astrocytes (PMID 12112374)
- Peroxynitrous Acid results in increased cell death, in Astrocytes (PMID 12112374)
- Aspirin inhibits the reaction [Peroxynitrous Acid results in increased nucleic acid phosphodiester bond hydrolysis] (PMID 19785994)
- Peroxynitrous Acid results in increased nucleic acid phosphodiester bond hydrolysis (PMID 19785994)
- Peroxynitrous Acid results in decreased positive regulation of calcium-dependent ATPase activity, in Sarcoplasmic Reticulum (PMID 23353866)
- Quercetin analog affects the reaction [Peroxynitrous Acid results in decreased positive regulation of calcium-dependent ATPase activity], in Sarcoplasmic Reticulum (PMID 23353866)
- Peroxynitrous Acid results in increased protein oxidation, in Sarcoplasmic Reticulum (PMID 23353866)
- [FeCl tetrakis-2-(triethyleneglycolmonomethylether)pyridylporphyrin results in increased reactive nitrogen species metabolic process] which results in increased degradation of Peroxynitrous Acid (PMID 15370362, 16026269)
- [Genistein binds to Peroxynitrous Acid] which results in increased reactive nitrogen species metabolic process (PMID 15832817)
- [genistin binds to Peroxynitrous Acid] which results in increased reactive nitrogen species metabolic process (PMID 15832817)
- [kaempferol binds to Peroxynitrous Acid] which results in increased reactive nitrogen species metabolic process (PMID 15832817)
- [Penicillamine binds to Peroxynitrous Acid] which results in increased reactive nitrogen species metabolic process (PMID 15832817)
- [Quercetin binds to Peroxynitrous Acid] which results in increased reactive nitrogen species metabolic process (PMID 15832817)
